A scenario is the conversion of a defined substrate into a defined product. Each reaction list is pooled over the scenarios named above it and their alternative paths, so a single conversion may use only some of its reactions.

Scenarios: Inositol1P to Glucuronate; Malonate semialdehyde to AcetylCoA (2 paths)
  Glyceraldehyde3-phosphate <=> Glycerone-phosphate (EC 5.3.1.1)
  DKHP <=> Glycerone-phosphate + 3-Oxopropanoate (EC 4.1.2.29)
  NAD + CoA + 3-Oxopropanoate <=> NADH + CO2 + Acetyl-CoA (EC 1.2.1.18, 1.2.1.27)
  NADP + CoA + 3-Oxopropanoate <=> NADPH + CO2 + Acetyl-CoA (EC 1.2.1.18)
  H2O + Inositol 1-phosphate => Phosphate + L-Inositol (EC 3.1.3.25)
  NAD + L-Inositol <=> NADH + H+ + 2-Inosose (EC 1.1.1.18)
  2-Inosose => H2O + DKDI (EC 4.2.1.44)
  H2O + Inositol 4-phosphate => Phosphate + L-Inositol (EC 3.1.3.25)
  O2 + L-Inositol => H2O + H+ + Glucuronate (EC 1.13.99.1)
  H2O + Inositol 3-phosphate => Phosphate + L-Inositol (EC 3.1.3.25)
  ATP + 5-Dehydro-2-deoxy-D-gluconate <=> ADP + H+ + DKHP (EC 2.7.1.92)
  2-Inosose => H2O + D-2,3-Diketo 4-deoxy-epi-inositol

The SEED subsystem above is Inositol catabolism.